MNXR193627: 4-hydroxyphenylacetate 1-monooxygenase

Reaction: NAD(P) + glycolate + 1,4-benzoquinone + H2O = NAD(P)H + 4-Hydroxypheoxyacetate + O2
Not balanced or not checked.
Compounds:
- NAD(P) (MNXM137; metacycM:NAD-P-OR-NOP), C21H25N7O14P2*, charge -1, SMILES [*]O[C@@H]1[C@H](O)[C@@H](COP(=O)([O-])OP(=O)([O-])OC[C@H]2O[C@@H]([N+]3=CC=CC(C(N)=O)=C3)[C@H](O)[C@@H]2O)O[C@H]1N1C=NC2=C(N)N=CN=C21
- glycolate (MNXM222; chebi:29805), C2H3O3, charge -1, SMILES O=C([O-])CO
- 1,4-benzoquinone (MNXM740100; chebi:16509), C6H4O2, charge 0, SMILES O=C1C=CC(=O)C=C1
- H2O (WATER; mnx:WATER), H2O, charge 0, SMILES [H]O[H]
- NAD(P)H (MNXM162231; metacycM:NADH-P-OR-NOP), C21H26N7O14P2*, charge -2, SMILES [*]O[C@@H]1[C@H](O)[C@@H](COP(=O)([O-])OP(=O)([O-])OC[C@H]2O[C@@H](N3C=CCC(C(N)=O)=C3)[C@H](O)[C@@H]2O)O[C@H]1N1C=NC2=C1N=CN=C2N
- 4-Hydroxypheoxyacetate (MNXM37553; chebi:1881), C8H8O4, charge 0, SMILES O=C(O)COC1=CC=C(O)C=C1
- O2 (MNXM735438; chebi:15379), O2, charge 0, SMILES O=O
EC numbers: 1.14.13.18 (4-hydroxyphenylacetate 1-monooxygenase)

The same reaction in each source database:
- MetaCyc RXN-22060: (4-hydroxyphenoxy)acetate + dioxygen + NAD(P)H + H+ => 1,4-benzoquinone + glycolate + H2O + NAD(P)+
